Tsudosan
KEGG drug D07016

## Properties
  Component: Japanese angelica root, Rhubarb, Immature orange, Magnolia bark, Citrus unshiu peel, Akebia stem, Safflower, Sappan wood, Glycyrrhiza, (Sodium sulfate | Sodium sulfate, dried)

## Efficacy
  Analgesic, Antihypertensive, Emmenagogue, Laxative

## Classification
  Therapeutic category of drugs in Japan > 5  Crude drugs and Chinese medicine formulations > 52  Traditional Chinese medicines > 520  Traditional Chinese medicines > 5200  Traditional Chinese medicines
  Risk category of Japanese OTC drugs > Second-class OTC drugs > TCM formulas > Tsudosan
  Traditional Chinese Medicine in Japan > Formulas > Purgative formulas > Purgative formulas
  Traditional Chinese Medicine in Japan > Formulas > Formulas for blood > Formulas for removing blood stasis

## Comment
  Therapeutic category: 5200
  Product: D07016<JP>

## Cross-references
  PubChem: 51091358
  » Japanese version   » Back
